MNXR160562: Phosphatidylglycerol lysyltransferase

Reaction: L-1-phosphatidyl-sn-glycerol (MRSA) + L-lysine = 2-O-D-alanyl-1-O-phosphatidylglycerolysine
Not balanced or not checked.

The same reaction in each source database:
- BiGG PGLYST (Phosphatidylglycerol lysyltransferase): 2-O-D-alanyl-1-O-phosphatidylglycerolysine = L-Lysine + L-1-phosphatidyl-sn-glycerol (MRSA)
